Thiamine diphosphate biosynthesis in Ralstonia pickettii (strain 12J)

Class: Cofactor biosynthesis

Member: Thiazole synthase, gene thiG (Rpic_3645), UniProt B2U764, EC 2.8.1.10
  [ThiS sulfur-carrier protein]-C-terminal-Gly-aminoethanethioate + 2-iminoacetate + 1-deoxy-D-xylulose 5-phosphate = [ThiS sulfur-carrier protein]-C-terminal Gly-Gly + 2-[(2R,5Z)-2-carboxy-4-methylthiazol-5(2H)-ylidene]ethyl phosphate + 2 H2O + H(+) [RHEA:26297]
  Location: Cytoplasm
  Function: Catalyzes the rearrangement of 1-deoxy-D-xylulose 5-phosphate (DXP) to produce the thiazole phosphate moiety of thiamine. Sulfur is provided by the thiocarboxylate moiety of the carrier protein ThiS. In vitro, sulfur can be provided by H(2)S.
  Evidence for the pathway: by sequence model
